Reaction: H2O + Gentiobiose 6-phosphate <-> D-Glucose 6-phosphate + D-Glucose (SABIO-RK)

Escherichia coli: 6-phospho-beta-glucosidase (EC 3.2.1.86), chbF (P17411). Source: Cellobiose-6-phosphate hydrolase (CelF) of Escherichia coli: characterization and assignment to the unusual family 4 of glycosylhydrolases (PMID 10572139).
  - H2O + Gentiobiose 6-phosphate => D-Glucose + D-Glucose 6-phosphate; cofactor Mn2+, NAD+; rate law Michaelis-Menten; recombinant; pH 7.5, 37 °C; concentration(NAD+) 0.001 M, concentration(Gentiobiose 6-phosphate) 0.0005 to 0.004 M, concentration(Mn2+) 0.001 M, concentration(unknown compound) 0.376 mg/ml, Vmax 1.85e-05 ± 1.833e-06 mol s^-1 g^-1, Km(Gentiobiose 6-phosphate) 0.0125 ± 0.00126 M